Reversible phosphorylation of mitochondrial nucleoside monophosphates by adenylate kinase 2
Signed pathway graph from Reactome. Organism: Homo sapiens.
Genes (1): AK2

- AK2 activates or gives rise to (+) ADP; AMP
- AMP activates or gives rise to (+) ADP
- ADP activates or gives rise to (+) ATP; AMP
- ATP activates or gives rise to (+) ADP